MNXR172865: aldehyde dehydrogenase [NAD(P)(+)]

Reaction: NADH + 2 H(+) + 2-furoate = furfural + NAD(+) + H2O
Mass and charge balanced.
Compounds:
- NADH (MNXM10; chebi:57945), C21H27N7O14P2, charge -2, SMILES NC(=O)C1=CN([C@@H]2O[C@H](COP(=O)([O-])OP(=O)([O-])OC[C@H]3O[C@@H](N4C=NC5=C4N=CN=C5N)[C@H](O)[C@@H]3O)[C@@H](O)[C@H]2O)C=CC1
- H(+) (MNXM1; mnx:PROTON), H, charge 1, SMILES [H+]
- 2-furoate (MNXM4290; chebi:16739), C5H3O3, charge -1, SMILES O=C([O-])C1=CC=CO1
- furfural (MNXM54039; chebi:34768), C5H4O2, charge 0, SMILES O=CC1=CC=CO1
- NAD(+) (MNXM8; chebi:57540), C21H26N7O14P2, charge -1, SMILES NC(=O)C1=CC=C[N+]([C@@H]2O[C@H](COP(=O)([O-])OP(=O)([O-])OC[C@H]3O[C@@H](N4C=NC5=C4N=CN=C5N)[C@H](O)[C@@H]3O)[C@@H](O)[C@H]2O)=C1
- H2O (WATER; mnx:WATER), H2O, charge 0, SMILES [H]O[H]
EC numbers: 1.2.1.5 (aldehyde dehydrogenase [NAD(P)(+)])

The same reaction in each source database:
- Rhea 76667: furfural + NAD(+) + H2O = 2-furoate + NADH + 2 H(+)
- SABIO-RK 15090: NAD+ + H2O + Furfural = NADH + H+ + 2-Furoate
